EC 1.6.3.1: NAD(P)H oxidase (H2O2-forming) (BRENDA) (part 14 of 14)

Protein in Pyricularia grisea: rice pathogen, which undergoes an oxidative blast of its own during plant infection [Egan 2007]
Variants in Pyricularia grisea: both genes coding for NAD(P)H oxidases, Nox1 and Nox2, are independently required for pathogenicity. Mutants lacking either nox1 or nox2 are incapable of causing plant disease because of unability to bring about appresorium-mediated cuticle penetration. A nox1nox2 double mutant shows significant increase in superoxide production at the hyphal tips [Egan 2007]
Application in Pyricularia grisea: agriculture (both genes coding for NAD(P)H oxidases, Nox1 and Nox2, are independently required for pathogenicity of Magnaporthe grisea. Mutants lacking either nox1 or nox2 are incapable of causing plant disease because of unability to bring about appresorium-mediated cuticle penetration) [Egan 2007]

Protein in Equus caballus: isoform NADPH oxidase 5 [Sabeur 2007]
Source tissue in Equus caballus: spermatozoon (protein is localized to the rostral sperm head, with some labeling in the equatorial and post-acrosomal regions) [Sabeur 2007]; testis (protein is localized to the adluminal region of the seminiferous tubules) [Sabeur 2007]

Protein in Saccharolobus solfataricus MT-4 / DSM 5833: studied in [Arcari 2000]
Substrates and products in Saccharolobus solfataricus MT-4 / DSM 5833: NADH + H+ + O2 -> NAD+ + H2O2 (oxidizes NADH and, less efficiently, NADPH) [Arcari 2000]; NADPH + H+ + O2 -> NADP+ + H2O2 (oxidizes NADH and, less efficiently, NADPH (2fold lower activity)) [Arcari 2000]

Protein in Sclerotinia sclerotiorum 1980: studied in [Kim 2011]
Natural substrates and products in Sclerotinia sclerotiorum 1980: the activated Nox enzyme complex generates superoxide from oxygen by utilizing NADPH as an electron donor, thereby leading to the formation of other species of reactive oxygen [Kim 2011]; NADPH + H+ + O2 -> NADP+ + H2O2 [Kim 2011]

Protein in Helicobacter pylori G27 and SS1: studied in [Olekhnovich 2009]
Substrates and products in Helicobacter pylori G27 and SS1: NADPH + H+ + O2 -> NADP+ + H2O2 [Olekhnovich 2009]

Protein in Trichoderma harzianum T34: nox1 (F4ZCJ9) (gene nox1) [Montero-Barrientos 2011]
Natural substrates and products in Trichoderma harzianum T34: NADPH + H+ + O2 -> NADP+ + H2O2 [Montero-Barrientos 2011]

Protein in Cylindrospermum stagnale PCC 7417: Cylst_1289 (K9WT99) [Magnani 2017]
Natural substrates and products in Cylindrospermum stagnale PCC 7417: NADPH + H+ + O2 -> NADP+ + H2O2 [Magnani 2017]

Protein in Rattus norvegicus Sprague-Dawley: studied in [Gaete 2012]

Protein in Mus musculus C57BL/6: studied in [Zhao 2013]

References:
[Egan 2007] Egan, M.J.; Wang, Z.Y.; Jones, M.A.; Smirnoff, N.; Talbot, N.J. Generation of reactive oxygen species by fungal NADPH oxidases is required for rice blast disease (2007), Proc. Natl. Acad. Sci. USA, 104, 11772-11777.
[Sabeur 2007] Sabeur, K.; Ball, B.A. Characterization of NADPH oxidase 5 in equine testis and spermatozoa (2007), Reproduction, 134, 263-270.
[Olekhnovich 2009] Olekhnovich, I.N.; Goodwin, A.; Hoffman, P.S. Characterization of the NAD(P)H oxidase and metronidazole reductase activities of the RdxA nitroreductase of Helicobacter pylori (2009), FEBS J., 276, 3354-3364.
[Arcari 2000] Arcari, P.; Masullo, L.; Masullo, M.; Catanzano, F.; Bocchini, V. A NAD(P)H oxidase isolated from the archaeon Sulfolobus solfataricus is not homologous with another NADH oxidase present in the same microorganism. Biochemical characterization of the enzyme and cloning of the encoding gene (2000), J. Biol. Chem., 275, 895-900.
[Montero-Barrientos 2011] Montero-Barrientos, M.; Hermosa, R.; Cardoza, R.E.; Gutierrez, S.; Monte, E. Functional analysis of the Trichoderma harzianum nox1 gene, encoding an NADPH oxidase, relates production of reactive oxygen species to specific biocontrol activity against Pythium ultimum (2011), Appl. Environ. Microbiol., 77, 3009-3016.
[Kim 2011] Kim, H.J.; Chen, C.; Kabbage, M.; Dickman, M.B. Identification and characterization of Sclerotinia sclerotiorum NADPH oxidases (2011), Appl. Environ. Microbiol., 77, 7721-7729.
[Gaete 2012] Gaete, P.S.; Lillo, M.A.; Ardiles, N.M.; Perez, F.R.; Figueroa, X.F. Ca2+-activated K+ channels of small and intermediate conductance control eNOS activation through NAD(P)H oxidase (2012), Free Radic. Biol. Med., 52, 860-870.
[Zhao 2013] Zhao, R.; Le, K.; Moghadasian, M.H.; Shen, G.X. Regulatory role of NADPH oxidase in glycated LDL-induced upregulation of plasminogen activator inhibitor-1 and heat shock factor-1 in mouse embryo fibroblasts and diabetic mice (2013), Free Radic. Biol. Med., 61C, 18-25.
[Magnani 2017] Magnani, F.; Nenci, S.; Millana Fananas, E.; Ceccon, M.; Romero, E.; Fraaije, M.W.; Mattevi, A. Crystal structures and atomic model of NADPH oxidase (2017), Proc. Natl. Acad. Sci. USA, 114, 6764-6769 .